EC 2.7.13.3: histidine kinase (BRENDA) (part 8 of 16)

Protein in Thermotoga maritima: cheA (Q56310) [Bilwes 1999, Nelson 1999, Swanson 1996, Eaton 2009]; studied in [Gilmour 2005, Greenswag 2015]; TM_1359 (Q9X180) [Yamada 2006]; TM_0853 (Q9WZV7) [Wilke 2018, Goswami 2017]
Natural substrates and products in Thermotoga maritima: ATP + protein L-histidine -> ADP + protein N-phospho-L-histidine [Greenswag 2015]
Substrates and products in Thermotoga maritima: autophosphorylation activity [Yamada 2006]; histidine kinase performs autophosphorylation. The His-containing substrate domain (P1) is sequestered by interactions that depend upon P1 of the adjacent subunit. Non-hydrolyzable ATP analogues (but not ATP or ADP) release P1 from the protein core (domains P3P4P5) and increase its mobility. Autophosphorylation is possible only when the subunit with a functional P4 domain trans phosphorylates a functional P1 domain of the opposing subunit [Greenswag 2015]; ATP + protein L-histidine -> ADP + protein N-phospho-L-histidine (the two active sites of CheA homodimers exhibit large differences in their interactions with ATP) [Eaton 2009]
Cofactors in Thermotoga maritima: ATP (residue Ser492 resides on the ATP lid, near to the Mg2+ ion that coordinates the gamma-phosphate of ATP in the P4 active site) [Greenswag 2015]; non-hydrolyzable ATP analogues (but not ATP or ADP) release P1 from the protein core (domains P3P4P5) and increase its mobility [Greenswag 2015]
Metals and ions in Thermotoga maritima: Mg2+ (required) [Greenswag 2015]
Inhibitors (-) in Thermotoga maritima: 3,6-diamino-5-cyano-4-phenyl-thieno[2,3-b]pyridine-2-carboxylic acid (4-bromo-phenyl)amide (competitive inhibitor of the coupled reaction of histidine kinase HpkA HK and the cognate response regulator DrrA RR) [Gilmour 2005]; AMP-PNP [Gilmour 2005]; 7-(4-fluorophenyl)-6-(pyridin-4-yl)-5H-pyrrolo[2,3-b]pyrazine (compound is able to displace ADP-BODIPY from the HK853 ATP-binding domain and inhibits HK853 and Streptococcus pneumoniaeVicK activity at non-aggregating concentrations. Compound may only poorly penetrate the bacterial envelope or lacks sufficient potency to yield measurable effects) [Wilke 2018]; 2-chloro-9-D-ribofuranosyl-9H-purin-6-amine [Goswami 2017]; 2-chloro-9-methyl-9H-purin-6-amine [Goswami 2017]; 2-chloro-9H-purin-6-amine [Goswami 2017]; 6-(2,6-dimethylmorpholin-4-yl)-9H-purine (lead compound for inhibitor development) [Goswami 2017]; 6-chloro-9-D-ribofuranosyl-9H-purin-2-amine [Goswami 2017]; not inhibitory at 1.25 mM: idelalisib, ibrutinib; structure-activity relationship assessment of adenine-based inhibitors using biochemical and docking methods. Interaction of an inhibitor's amine group with the conserved active-site Asp is essential for activity and likely dictates its orientation in the binding pocket. A N-NH-N triad in the inhibitor scaffold is highly preferred for binding to conserved Gly:Asp:Asn residues. Hydrophobic electron-withdrawing groups at several positions in the adenine core enhance potency. Groups that target the ATP-lid portion of the catalytic domain, such as a six-membered ring, confer selectivity for histidine kinases [Goswami 2017]; N,N-dipropyl-9H-purin-6-amine (lead compound for inhibitor development) [Goswami 2017]; N-(2-phenylethyl)-9H-purin-6-amine (lead compound for inhibitor development) [Goswami 2017]; N-(3,3,5-trimethylcyclohexyl)-9H-purin-6-amine (lead compound for inhibitor development) [Goswami 2017]; N-phenyl-9H-purin-6-amine (does not aggregate HK853 even at above 1.25 mM) [Goswami 2017]
Ki in Thermotoga maritima: 0.00062 mM for 3,6-diamino-5-cyano-4-phenyl-thieno[2,3-b]pyridine-2-carboxylic acid (4-bromo-phenyl)amide [Gilmour 2005]; 0.1 mM for AMP-PNP [Gilmour 2005]
IC50 in Thermotoga maritima: 0.0237 mM for 7-(4-fluorophenyl)-6-(pyridin-4-yl)-5H-pyrrolo[2,3-b]pyrazine (pH not specified in the publication, temperature not specified in the publication) [Wilke 2018]; 0.0073 mM for N-phenyl-9H-purin-6-amine (23°C, pH not specified in the publication) [Goswami 2017]; 0.0496 mM for N,N-dipropyl-9H-purin-6-amine (23°C, pH not specified in the publication) [Goswami 2017]; 0.095 mM for 2-chloro-9-methyl-9H-purin-6-amine (23°C, pH not specified in the publication) [Goswami 2017]; 0.0953 mM for 6-(2,6-dimethylmorpholin-4-yl)-9H-purine (23°C, pH not specified in the publication) [Goswami 2017]; 0.118 mM for 6-chloro-9-D-ribofuranosyl-9H-purin-2-amine (23°C, pH not specified in the publication) [Goswami 2017]; 0.126 mM for 2-chloro-9-D-ribofuranosyl-9H-purin-6-amine (23°C, pH not specified in the publication) [Goswami 2017]; 0.131 mM for N-(3,3,5-trimethylcyclohexyl)-9H-purin-6-amine (23°C, pH not specified in the publication) [Goswami 2017]; 0.145 mM for N-(2-phenylethyl)-9H-purin-6-amine (23°C, pH not specified in the publication) [Goswami 2017]; 0.156 mM for 2-chloro-9H-purin-6-amine (23°C, pH not specified in the publication) [Goswami 2017]
Function in Thermotoga maritima: evolution (CheA differs from sensor histidine kinases in several ways: CheA does not contain a transmembrane domain, relying instead on P5 and CheW for interaction with transmembrane components. It has the phosphorylatable His residue on a separate domain (P1) instead of the dimerization domain (P3), and it utilizes a separate docking domain (P2) for CheY. P2 is not necessary for phosphotransfer to the response regulator CheY per se but variants lacking the P2 domain (DELTAP2) exhibit a reduced phosphotransfer rate relative to full-length CheA (CheAFL) and support a lower extent of chemotaxis. The linkers between the CheA domains play important roles in CheA activity) [Greenswag 2015]; physiological function (CheA differs from sensor histidine kinases in several ways: CheA does not contain a transmembrane domain, relying instead on P5 and CheW for interaction with transmembrane components. It has the phosphorylatable His residue on a separate domain (P1) instead of the dimerization domain (P3), and it utilizes a separate docking domain (P2) for CheY. P2 is not necessary for phosphotransfer to the response regulator CheY per se but variants lacking the P2 domain (DELTAP2) exhibit a reduced phosphotransfer rate relative to full-length CheA (CheAFL) and support a lower extent of chemotaxis. The linkers between the CheA domains play important roles in CheA activity) [Greenswag 2015]; physiological function (CheA is a central component of the chemotaxis signal transduction pathway that allows prokaryotic cells to control their movements in response to environmental cues) [Eaton 2009]
Post-translational modification in Thermotoga maritima: phosphoprotein (histidine kinase performs autophosphorylation) [Greenswag 2015]
Variants in Thermotoga maritima: delta408ThkA, includes the PAS-sensor, the DHp and CA domains, and delta 517ThkA without the PAS-sensor domain, both are fully active in the autophosphorylation reaction [Yamada 2006]; D449A (site-directed mutagenesis, the mutation in the ATP-binding pocket prevents nucleotide binding) [Greenswag 2015]; H405Y (site-directed mutagenesis, the mutation abrogates the kinase activity) [Greenswag 2015]; H45K (site-directed mutagenesis, a CheAFL variant that lacks the substrate His) [Greenswag 2015]; H45K/H405Y (site-directed mutagenesis, the mutant shows reduced kinase activity compared to the wild-type) [Greenswag 2015]; H45K/S492C (site-directed mutagenesis) [Greenswag 2015]; disulfide cross-linking of mutant enzymes, overview [Greenswag 2015]; S492C (site-directed mutagenesis) [Greenswag 2015]
Subunits in Thermotoga maritima: dimer [Bilwes 1999, Eaton 2009]; dimer (crystallography) [Yamada 2006]
Molecular weight in Thermotoga maritima: 51000 Da (delta517ThkA, experimental estimates) [Yamada 2006]; 76000 Da (delta408ThkA, experimental estimates) [Yamada 2006]
pH optimum in Thermotoga maritima: 7.5 (assay at) [Greenswag 2015]
Temperature optimum in Thermotoga maritima: 25 °C (assay at) [Greenswag 2015]
Crystal structure in Thermotoga maritima: ThkA complexed with the response regulator TrrA, by the batch method, X-ray crystallography at a resolution of 4.2 A, 2fold symmetry, two monomeric TrrAs bind to the ThkA dimer [Yamada 2006]; P3P4 domain structure of Thermotoga maritima CheA, vapor diffusion method, mixing of 0.001 ml of 0.7 mM protein in 50 mM HEPES, pH 7.5, 150 mM NaCl, and 2 mM DTT, with 0.001 ml of reservoir solution containing 0.5 M ammonium sulfate, 0.1 M sodium citrate tribasic dihydrate, pH 5.6, and 1.0 M lithium sulfate monohydrate, 4°C, X-ray small angle diffraction structure determination and analysis at 3.0 A resolution, molecular replacement and modelling [Greenswag 2015]
Cloning in Thermotoga maritima: expressed in Escherichia coli BL21 (DE3) CodonPlus RIL-X [Yamada 2006]
Purification in Thermotoga maritima: by gel filtration [Yamada 2006]
Application in Thermotoga maritima: responsible role of the response regulator TrrA for the feedback regulation of sensing and/or kinase activities of ThkA [Yamada 2006]
Names used in Thermotoga maritima: chemotaxis protein cheA [Bilwes 1999, Nelson 1999, Swanson 1996]; HpkA HK [Gilmour 2005]; histidine kinase [Yamada 2006]; ThkA [Yamada 2006]; CheA [Greenswag 2015, Eaton 2009]; HK853 [Wilke 2018, Goswami 2017]; TM_0853 [Goswami 2017]

Protein in Myxococcus xanthus: frzE (P18769) [McCleary 1990a, McCleary 1990b]; phoR1 (Q9Z5F5) [Martinez-Canamero 2003]; studied in [Rasmussen 2005, Rasmussen 2006, Inclan 2008]; espA (Q9S434) (wild-type strain DZ2, gene espA) [Higgs 2008]
Natural substrates and products in Myxococcus xanthus: FrzE is a second messenger that relays information between the signaling protein FrzCD and the gliding motor [McCleary 1990a]; ATP + protein L-histidine -> ADP + protein N-phospho-L-histidine (the gene-disrupted mutant is unable to produce normal mature fruiting bodies and produces fewer spores) [Martinez-Canamero 2003]; ATP + protein L-histidine -> ADP + protein N-phospho-L-histidine (RodK may regulate multiple temporally separated events during fruiting body formation including stimulation of early developmental gene expression, inhibition of A-signal production and inhibition of the intercellular C-signal transduction pathway) [Rasmussen 2005]; Myxococcus xanthus undergoes a complex starvation-induced developmental program that results in cells forming multicellular fruiting bodies by aggregating into mounds and then differentiating into spores. This developmental program involves EspA, which plays a key role in the timing of expression of genes necessary for progression of cells through the developmental program, overview [Higgs 2008]
Substrates and products in Myxococcus xanthus: protein + ATP -> ? (autophosphorylation) [McCleary 1990b]; protein + ATP -> ? (a model of the mechanism of FrzE phosphorylation: autophosphorylation initially occurs at a conserved His residue within the "CheA" domain and then, via an intramolecular transphosphorylation, is transferred to a conserved aspartate residue within the "CheY" domain) [McCleary 1990b]; ATP + protein L-histidine -> ADP + protein N-phospho-L-histidine [Rasmussen 2006]; no autophosphorylation of wild-type, is caused by the rate of dephosphorylation being higher than the rate of autophosphorylation [Rasmussen 2006]; FrzE autophosphorylates the kinase domain at His-49, and phosphoryl groups are transferred to aspartate residues (Asp-52 and Asp-220) in the two receiver domains of FrzA. The FrzE receiver domain inhibits autophosphorylation of the FrzE kinase domain [Inclan 2008]
Cofactors in Myxococcus xanthus: ATP [Inclan 2008]
KM in Myxococcus xanthus: 0.1 mM for ATP (mutant D657N/D782N/D909N) [Rasmussen 2006]
kcat in Myxococcus xanthus: 0.000167 s-1 for ATP (mutant D657N/D782N/D909N) [Rasmussen 2006]
Localisation in Myxococcus xanthus: cytoplasm (RodK is a soluble cytoplasmic protein, which contains an N-terminal sensor domain, a histidine protein kinase domain and three receiver domains) [Rasmussen 2005]; cytosol [Higgs 2008]
Source tissue in Myxococcus xanthus: FrzE is clearly present during vegetative growth and at much lower levels during development [McCleary 1990b]; vegetative cell (RodK is present in vegetative cells and remains present until the late aggregation stage, after which the level decreases in a manner that depends on the intracellular A-signal) [Rasmussen 2005]; EspA developmental expression pattern, mutational analysis, overview [Higgs 2008]
Post-translational modification in Myxococcus xanthus: phosphoprotein (autophosphorylation) [McCleary 1990b]; phosphoprotein (the enzyme autophosphorylates in vitro on the conserved histidine residue and then transfers the phosphoryl group to the conserved aspartate residue in the associated receiver domain) [Higgs 2008]; phosphoprotein (FrzCD stimulates FrzE autophosphorylation) [Inclan 2008]
Variants in Myxococcus xanthus: D657N (substitution in the first receiver domain, is unable to complement the deltarodK strain SA1708, delayed timing of aggregation, rare sporulation outside fruiting bodies, but normal fruiting body morphology on CF agar, loose aggregates of fruiting bodies in submerged culutre) [Rasmussen 2006]; D657N/D782N (delayed timing of aggregation, frequent sporulation outside fruiting bodies, and loose mounds of fruiting body morphology on CF agar, no aggregation of fruiting bodies in submerged culutre, no autophosphorylation) [Rasmussen 2006]; D657N/D782N/D909N (delayed timing of aggregation, frequent sporulation outside fruiting bodies, and irregular fruiting body morphology on CF agar, no aggregation of fruiting bodies in submerged culutre, autophosphorylates) [Rasmussen 2006]; D657N/D909N (delayed timing of aggregation, frequent sporulation outside fruiting bodies, and irregular and small fruiting body morphology on CF agar, no aggregation of fruiting bodies in submerged culutre, autophosphorylates) [Rasmussen 2006]; D782N (substitution in the second receiver domain, is unable to complement the deltarodK strain SA1708, delayed timing of aggregation, frequent sporulation outside fruiting bodies, and irregular and small fruiting body morphology on CF agar, no aggregation of fruiting bodies in submerged culutre) [Rasmussen 2006]; D782N/D909N (delayed timing of aggregation, frequent sporulation outside fruiting bodies, and loose mounds of fruiting body morphology on CF agar, no aggregation of fruiting bodies in submerged culutre, autophosphorylates) [Rasmussen 2006]; D909N (substitution in the third receiver domain, is unable to complement the deltarodK strain SA1708, delayed timing of aggregation, frequent sporulation outside fruiting bodies, but normal fruiting body morphology on CF agar, no aggregation of fruiting bodies in submerged culutre) [Rasmussen 2006]; H360A (is unable to complement the deltarodK strain SA1708, delayed timing of aggregation, frequent sporulation outside fruiting bodies, and irregular fruiting body morphology on CF agar, no aggregation of fruiting bodies in submerged culutre) [Rasmussen 2006]; delayed timing of aggregation, frequent sporulation outside fruiting bodies, and irregular fruiting body morphology on CF agar, no aggregation of fruiting bodies in submerged culutre [Rasmussen 2006]; D696A (site-directed mutagenesis, the mutation of the receiver domain residue leads to release of phosphate to the medium, overview) [Higgs 2008]
Variants in Myxococcus xanthus: H407A (site-directed mutagenesis, the mutation of the autophosphorylation site residue H407 inhibits autophosphorylation of the enzyme) [Higgs 2008]; construction of several mutants by in-frame deletions, espA mutants, encoding an orphan hybrid histidine kinase, alter the timing of the organism's developmental program, greatly accelerating developmental progression, phenotype, overview [Higgs 2008]
Subunits in Myxococcus xanthus: x * 83000 [McCleary 1990a]; x * 83000, SDS-PAGE [Higgs 2008]
Molecular weight in Myxococcus xanthus: 83000 Da (x * 83000) [McCleary 1990a]; 83000 Da (x * 83000, SDS-PAGE) [Higgs 2008]
pH optimum in Myxococcus xanthus: 6.8 (assay at) [Higgs 2008]
Temperature optimum in Myxococcus xanthus: 22 °C (assay at room temperature) [Higgs 2008]
Cloning in Myxococcus xanthus: wild-type and mutants introduced into deltarodK strain SA1708, His6-tagged wild-type and mutants expressed in Escherichia coli [Rasmussen 2006]; expresssion of GST-tagged wild-type and mutant enzymes, quantitative expression analysis, overview [Higgs 2008]; expressed in Escherichia coli Tuner cells [Inclan 2008]
Purification in Myxococcus xanthus: recombinant FrzE protein is overproduced in Escherichia coli and purified from inclusion bodies [McCleary 1990b]; HisTrap column chromatography [Inclan 2008]
Application in Myxococcus xanthus: hybrid histidine protein kinase in which four signalling domains are required for full activity [Rasmussen 2006]
Names used in Myxococcus xanthus: FrzE [McCleary 1990a, McCleary 1990b]; gliding motility regulatory protein [McCleary 1990a, McCleary 1990b]; PhoR1 [Martinez-Canamero 2003]; RodK [Rasmussen 2005, Rasmussen 2006]; histidine protein kinase [Rasmussen 2006]; EspA [Higgs 2008]; FrzE (hybrid protein consisting of a CheA histidine kinase and a CheY receiver domain) [Inclan 2008]

Protein in Streptomyces coelicolor: cutS (P0A4I7) [Tseng 1991]; afsQ2 (Q04943) [Ishizuka 1992]; cutS (P0A4I7), afsQ2 (Q04943) [Bentley 2002]; ATCC BAA471D [Yeo 2008]; SCO3062 (Q9KZ83) [Yeo 2013a, Yeo 2013b, Yeo 2014]
Natural substrates and products in Streptomyces coelicolor: the cutR-cutS operon regulates copper metabolism in Streptomyces [Tseng 1991]; the two-component regulatory system afsQ1/afsQ2 is involved in secondary metabolism [Ishizuka 1992]; ATP + DraR L-histidine -> ADP + DraR N-phospho-L-histidine [Yeo 2013b]; ATP + protein L-histidine -> ADP + protein N-phospho-L-histidine [Yeo 2013b]; a histidine kinase plays a role not only in the phosphorylation of its cognate response regulator but also in the dephosphorylation of the phosphorylated response regulator, acting as both kinase and phosphatase [Yeo 2013b]
Substrates and products in Streptomyces coelicolor: ATP + DraR L-histidine -> ADP + DraR N-phospho-L-histidine (autophosphorylation of DraK and subsequent phosphotransfer to its cognate response regulator protein DraR) [Yeo 2013b]
Cofactors in Streptomyces coelicolor: ATP [Yeo 2013b]
Metals and ions in Streptomyces coelicolor: Mg2+ (required) [Yeo 2013b]
Function in Streptomyces coelicolor: physiological function (DraK is a sensory histidine kinase involved in the differential regulation of antibiotics in Streptomyces coelicolor through the DraR/DraK two-component system) [Yeo 2013a]; physiological function (the DraR/DraK two-component system (TCS) of Streptomyces coelicolor is involved in the differential regulation of antibiotic biosynthesis. The extracellular sensory domain of histidine kinase DraK shows a pH-dependent conformational change involved in signal transduction process of DraR/DraK TCS. At low pH, the extracellular sensory domain is more structured than that at high pH. In particular, the glutamate at position 83 is an important residue for the pH-dependent conformational change) [Yeo 2013b]; mechanism for the pH-dependent conformational change of the extracellular sensor domain of DraK protein involving residues E83, E105, and E107 with very high pKa values, overview [Yeo 2014]; physiological function (the DraR/DraK two-component system is involved in the differential regulation of antibiotic biosynthesis in a medium-dependent manner, the DraR/DraK two-component system plays an important role in the pH regulation of Streptomyces coelicolor growth medium. The enzyme and the DraR/DraK two-component system are essential for the recovery of the pH of Streptomyces coelicolor growth medium after acid shock, overview) [Yeo 2014]
Localisation in Streptomyces coelicolor: membrane (transmembrane protein) [Yeo 2013a, Yeo 2014]
Variants in Streptomyces coelicolor: E105A (site-directed mutagenesis, altered conformational change of the extracellular domain compared to wild-type) [Yeo 2014]; E105L (site-directed mutagenesis, altered conformational change of the extracellular domain compared to wild-type) [Yeo 2014]; E105Q (site-directed mutagenesis, altered conformational change of the extracellular domain compared to wild-type) [Yeo 2014]; E107A (site-directed mutagenesis, altered conformational change of the extracellular domain compared to wild-type) [Yeo 2014]; E107L (site-directed mutagenesis, altered conformational change of the extracellular domain compared to wild-type) [Yeo 2014]; E107Q (site-directed mutagenesis, altered conformational change of the extracellular domain compared to wild-type) [Yeo 2014]; E83A (site-directed mutagenesis, altered conformational change of the extracellular domain compared to wild-type) [Yeo 2014]; E83L (site-directed mutagenesis, altered conformational change of the extracellular domain compared to wild-type) [Yeo 2014]; E83L/E105L/E107A (site-directed mutagenesis, the mutant is pH-independent and mimics the low pH structure) [Yeo 2014]; E83Q (site-directed mutagenesis, altered conformational change of the extracellular domain compared to wild-type) [Yeo 2014]; generation of and draK gene deletion mutants, the gene disruption plasmids pKC-3063A and pKC-3062B are delivered into Streptomyces coelicolor A3(2) cells by conjugation with Escherichia coli ET12567(pUZ8002), and intergeneric conjugation between Escherichia coli and Streptomyces is performed, altered pH profile after acidic pH shock cultivation of the draR and draK gene deletion mutants, overview [Yeo 2014]
Subunits in Streptomyces coelicolor: enzyme DraK consists of an extracellular domain flanked by two transmembrane helices (Leu5-Val27 and Leu126-Ile145), a sensory domain (Glu28-Thr125), a HAMP (histidine kinases, adenylyl cyclases, methyl-accepting chemotaxis proteins and phosphatases) domain (Asn149-Thr201) and a kinase domain (Ala202-Pro410) composed of His KA and CA domains [Yeo 2013a]; homodimer (histidine kinases are composed of an N-terminal sensory (or input) domain, which senses external stimuli, and a conserved kinase domain, which contains an N-terminal dimerization and histidine phosphotransfer domain and a catalytic and ATP binding (CA) domain) [Yeo 2013b]; monomer-dimer equilibrium of the shortened extracellular sensing domain of DraK in solution, with MWs of 9.7 kDa for the monomeric and 19.4 kDa for the dimeric form [Yeo 2013b]; mechanism for the pH-dependent conformational change of the the extracellular sensor domain protein of DraK, overview. The structure contains a mixed alpha-beta fold, adopting a fold similar to the ubiquitous sensor domain of histidine kinase [Yeo 2014]
pH range in Streptomyces coelicolor: mechanism for the pH-dependent conformational change of the extracellular sensor domain of the DraK protein involving residues E83, E105, and E107 with very high pKa values, overview [Yeo 2014]
Crystal structure in Streptomyces coelicolor: purified recombinant N-terminally His6-tagged extracellular sensory domain of DraK, sitting drop vapour diffusion method, mixing 200 nl of of 12 mg/ml protein in 10 mM sodium acetate, pH 4.5, and 100 mM NaCl with reservoir solution containing 0.2 M potassium/sodium tartrate, and 20% PEG 3350, and equilibration against 0.070 ml of reservoir solution, 20°C, X-ray diffraction structure determination and analysis at 2.2 A resolution, molecular replacement [Yeo 2013a]
Cloning in Streptomyces coelicolor: expressed in Escherichia coli BL21(DE3) cells [Yeo 2008]; cloning of the extracellular sensory domain of DraK, consisting of 88 residues (Glu28-Arg115) from genomic DNA, and overexpression as N-terminally His6-tagged protein in Escherichia coli strain BL21(DE3) [Yeo 2013a]; gene SCO3062, recombinant expression of N-terminally GST-tagged extracellular sensing domain (residues 28E-124R), and cytoplasmic domain (residues 146R-424R) of DraK in Escherichia coli strain BL21. Because the extracellular sensing domain of DraK is sensitive to proteolysis during purification, the C-terminal truncated short form (residues 28E-115R) is also constructed without the unstable C-terminal sequence (residues 116S-124R) after determination of the cleavage site (residues 115R-116S) in the extracellular sensing domain [Yeo 2013b]; recombinant expression of wild-type and mutant enzymes in Escherichia coli [Yeo 2014]
Purification in Streptomyces coelicolor: Ni-NTA resin column chromatography, Q-Sepharose resin column chromatography, and Superdex 75 gel filtration [Yeo 2008]; recombinant N-terminally His6-tagged extracellular sensory domain of DraK from Escherichia coli strain BL21(DE3) by nickel affinity chromatography, gel filtration, and ultrafiltration [Yeo 2013a]; recombinant GST-tagged extracellular sensing domain proteins from Escherichia coli strain BL21 by glutathione affinity chromatography, tag cleavage by thrombin [Yeo 2013b]
Names used in Streptomyces coelicolor: sensor protein cutS [Tseng 1991, Bentley 2002]; sensor protein afsQ2 [Ishizuka 1992, Bentley 2002]; SCO3062 [Yeo 2008, Yeo 2013b]; Drak [Yeo 2013a, Yeo 2013b, Yeo 2014]; DraK histidine kinase [Yeo 2013a]; two-component system histidine kinase [Yeo 2013b]; SCO3062 (gene name, UniProt) [Yeo 2014]; two-component system histidine kinase (UniProt) [Yeo 2014]

References:
[McCleary 1990a] McCleary, W.R.; Zusman, D.R. FrzE of Myxococcus xanthus is homologous to both CheA and CheY of Salmonella typhimurium (1990), Proc. Natl. Acad. Sci. USA, 87, 5898-5902.
[McCleary 1990b] McCleary, W.R.; Zusman, D.R. Purification and characterization of the Myxococcus xanthus FrzE protein shows that it has autophosphorylation activity (1990), J. Bacteriol., 172, 6661-6668.
[Tseng 1991] Tseng, H.C.; Chen, C.W. A cloned ompR-like gene of Streptomyces lividans 66 suppresses defective melC1, a putative copper-transfer gene (1991), Mol. Microbiol., 5, 1187-1196.
[Ishizuka 1992] Ishizuka, H.; Horinouchi, S.; Kieser, H.M.; Hopwood, D.A.; Beppu, T. A putative two-component regulatory system involved in secondary metabolism in Streptomyces spp (1992), J. Bacteriol., 174, 7585-7594.
[Bilwes 1999] Bilwes, A.M.; Alex, L.A.; Crane, B.R.; Simon, M.I. Structure of CheA, a signal-transducing histidine kinase (1999), Cell, 96, 131-141.
[Nelson 1999] Nelson, K.E.; Clayton, R.A.; Gill, S.R.; Gwinn, M.L.; et al. Evidence for lateral gene transfer between Archaea and bacteria from genome sequence of Thermotoga maritima (1999), Nature, 399, 323-329.
[Swanson 1996] Swanson, R.V.; Sanna, M.G.; Simon, M.I. Thermostable chemotaxis proteins from the hyperthermophilic bacterium Thermotoga maritima (1996), J. Bacteriol., 178, 484-489.
[Bentley 2002] Bentley, S.D.; Chater, K.F.; Cerdeno-Tarraga, A.M.; et al. Complete genome sequence of the model actinomycete Streptomyces coelicolor A3(2) (2002), Nature, 417, 141-147.
[Martinez-Canamero 2003] Martinez-Canamero, M.; Ortiz-Codorniu, C.; Extremera, A.L.; Munoz-Dorado, J.; Arias, J.M. phoR1, a gene encoding a new histidine protein kinase in Myxococcus xanthus (2003), Antonie van Leeuwenhoek, 83, 361-368.
[Gilmour 2005] Gilmour, R.; Foster, J.E.; Sheng, Q.; McClain, J.R.; Riley, A.; Sun, P.M.; Ng, W.L.; Yan, D.; Nicas, T.I.; Henry, K.; Winkler, M.E. New class of competitive inhibitor of bacterial histidine kinases (2005), J. Bacteriol., 187, 8196-8200.
[Rasmussen 2005] Rasmussen, A.A.; Porter, S.L.; Armitage, J.P.; Sogaard-Andersen, L. Coupling of multicellular morphogenesis and cellular differentiation by an unusual hybrid histidine protein kinase in Myxococcus xanthus (2005), Mol. Microbiol., 56, 1358-1372.
[Yamada 2006] Yamada, S.; Akiyama, S.; Sugimoto, H.; Kumita, H.; Ito, K.; Fujisawa, T.; Nakamura, H.; Shiro, Y. The signaling pathway in histidine kinase and the response regulator complex revealed by X-ray crystallography and solution scattering (2006), J. Mol. Biol., 362, 123-139.
[Rasmussen 2006] Rasmussen, A.A.; Wegener-Feldbruegge, S.; Porter, S.L.; Armitage, J.P.; Sogaard-Andersen, L. Four signalling domains in the hybrid histidine protein kinase RodK of Myxococcus xanthus are required for activity (2006), Mol. Microbiol., 60, 525-534.
[Higgs 2008] Higgs, P.I.; Jagadeesan, S.; Mann, P.; Zusman, D.R. EspA, an orphan hybrid histidine protein kinase, regulates the timing of expression of key developmental proteins of Myxococcus xanthus (2008), J. Bacteriol., 190, 4416-4426.
[Yeo 2008] Yeo, K.J.; Kwak, S.N.; Kim, H.J.; Cheong, C.; Kim, M.H.; Jeon, Y.H. Expression and characterization of the integral membrane domain of bacterial histidine kinase SCO3062 for structural studies (2008), Biochem. Biophys. Res. Commun., 376, 409-413.
[Inclan 2008] Inclan, Y.F.; Laurent, S.; Zusman, D.R. The receiver domain of FrzE, a CheA-CheY fusion protein, regulates the CheA histidine kinase activity and downstream signalling to the A- and S-motility systems of Myxococcus xanthus (2008), Mol. Microbiol., 68, 1328-1339.
[Yeo 2013a] Yeo, K.J.; Han, Y.H.; Eo, Y.; Cheong, H.K. Expression, purification, crystallization and preliminary X-ray analysis of the extracellular sensory domain of DraK histidine kinase from Streptomyces coelicolor (2013), Acta Crystallogr. Sect. F, 69, 909-911.
[Yeo 2013b] Yeo, K.J.; Kim, E.H.; Hwang, E.; Han, Y.H.; Eo, Y.; Kim, H.J.; Kwon, O.; Hong, Y.S.; Cheong, C.; Cheong, H.K. pH-Dependent structural change of the extracellular sensor domain of the DraK histidine kinase from Streptomyces coelicolor (2013), Biochem. Biophys. Res. Commun., 431, 554-559.
[Greenswag 2015] Greenswag, A.R.; Muok, A.; Li, X.; Crane, B.R. Conformational transitions that enable histidine kinase autophosphorylation and receptor array integration (2015), J. Mol. Biol., 427, 3890-3907.
[Yeo 2014] Yeo, K.J.; Hong, Y.S.; Jee, J.G.; Lee, J.K.; Kim, H.J.; Park, J.W.; Kim, E.H.; Hwang, E.; Kim, S.Y.; Lee, E.G.; Kwon, O.; Cheong, H.K. Mechanism of the pH-induced conformational change in the sensor domain of the DraK histidine kinase via the E83, E105, and E107 residues (2014), PLoS ONE, 9, e107168.
[Eaton 2009] Eaton, A.; Stewart, R. The two active sites of thermotoga maritima CheA dimers bind ATP with dramatically different affinities (2009), Biochemistry, 48, 6412-6422 .
[Wilke 2018] Wilke, K.; Fihn, C.; Carlson, E. Screening serine/threonine and tyrosine kinase inhibitors for histidine kinase inhibition (2018), Bioorg. Med. Chem., 26, 5322-5326 .
[Goswami 2017] Goswami, M.; Wilke, K.; Carlson, E. Rational design of selective adenine-based scaffolds for inactivation of bacterial histidine kinases (2017), J. Med. Chem., 60, 8170-8182 .